Organism: Bacillus licheniformis DSM 13
Source: RegPrecise 3
Regulator type: Transcription factor
Regulation mode: activator
Size: 2 genes in 1 operons
Method: comparative genomics reconstruction; positions are relative to the first gene's start codon

Regulated operons:
- bceA-bceB. Site: TGTGAC-(5)-TGTCAC at -105 (score 7.9). Genes: bceA (BLi04211): ABC transporter involved in bacitracin resistance (ATP-binding protein); bceB (BLi04210): ABC transporter involved in bacitracin resistance (permease).

Regulon: BceR regulon
Biological process: Bacitracin resistance
Effector: BceS, sensor histidine kinase (bacitracin)
Regulator family: OmpR
Regulator locus tag: BLi04213
Regulog: BceR - Bacillales
